References for The Interleukin 1 (IL1) Family (TC 1.A.109)

Chojnacka, K., B. Bilinska, and D.D. Mruk. (2016). Interleukin 1α-induced disruption of the Sertoli cell cytoskeleton affects gap junctional communication. Cell Signal 28: 469-480.
Martín-Sánchez, F., C. Diamond, M. Zeitler, A.I. Gomez, A. Baroja-Mazo, J. Bagnall, D. Spiller, M. White, M.J. Daniels, A. Mortellaro, M. Peñalver, P. Paszek, J.P. Steringer, W. Nickel, D. Brough, and P. Pelegrín. (2016). Inflammasome-dependent IL-1β release depends upon membrane permeabilisation. Cell Death Differ 23: 1219-1231.
Yaqinuddin, A. and J. Kashir. (2020). Novel therapeutic targets for SARS-CoV-2-induced acute lung injury: Targeting a potential IL-1β/neutrophil extracellular traps feedback loop. Med Hypotheses 143: 109906. [Epub: Ahead of Print]